Flagellar motor stator complex
Organism: Escherichia coli K-12
Complex Portal accession: CPX-5884
Assembly: Heterohexamer

Transmembrane unit of the flagellar motor which conducts protons and exerts force on the rotor. Each core rotor complex (CPX-1082/CPX-1085) is typically surrounded by 10 stator complexes, each of which can independently produce torque for flagellar rotation.

Properties: Leu-46 of motB acts as the gate for hydronium ion permeation and appears to mediate the proton transfer to the carboxyl group of Asp-32 of motB. The protonation/deprotonation motB cycle induces a ratchet motion in the stator, which couples to motor rotation. Arg-90 and Glu-98 on the motA cytoplasmic domain interact with the polar residues on the rotor protein, fliG (P0ABZ1), during the rotation of the motor. Torque generation may be due to conformational changes of the motA cytoplasmic domain driven by motB proton association/dissociation.

Gene Ontology: proton transmembrane transport (GO:1902600); bacterial-type flagellum (GO:0009288); bacterial-type flagellum stator complex (GO:0120101); bacterial-type flagellum-dependent cell motility (GO:0071973); chemotaxis (GO:0006935)

Components:
motA (Motility protein A, UniProt P09348), 4 copies
motB (Motility protein B, UniProt P0AF06), 2 copies

Evidence: physical interaction evidence used in manual assertion (ECO:0000353); intact:EBI-25639538
References: PMID 4895809, PMID 31337100, PMID 29235079, PMID 26056313